Organisms with evidence: Salmonella enterica, Homo sapiens, Escherichia coli, Arabidopsis thaliana
Source: PlantCyc 17.0

Reaction steps:
1. ADP + a reduced thioredoxin => dADP + an oxidized thioredoxin + H2O (EC 1.17.4.1)
   enzyme: ribonucleoside-diphosphate reductase [Arabidopsis thaliana], encoded by AT5G40942; evidence: PMID 16399800. Note: The cDNA encoding the small subunit (R2) of ribonucleotide reductase (RNR) has been identified and characterized in Arabiodpsis thaliana. The gene (At5g40942, RNR2B) belongs to a small gene family of three members which encode for the small subunit of RNR. Mutation in the RNR2B gene resulted in reduced deoxynucleoside triphosphate levels (dNTP's) and developmental defects but was not lethal which has been discussed as a consequence of the presence of two more redundant genes (RNR2A, TSO2) encoding for the small subunit or RNR.
   enzyme: ADP reductase [Arabidopsis thaliana], gene not recorded (protein ribonucleoside-pyrophosphate reductase); evidence: PMID 10542051, 17346262, 19492792, 16368684, 15158709, 7821432, 16399800. Note: General Background Ribonucleotide reductases (RNRs) catalyze the conversion of ribonucleotides to 2'-deoxyribonucleotides which are the precursors for DNA synthesis and repair. These enzymes are divided into three classes, I, II and III. Class I has been divided into classes Ia and Ib and recently class Ic was added (in ). All three classes share a conserved active site cysteine residue that is converted to a cysteinyl radical which abstracts a hydrogen atom form the ribose ring of the substrate. Classes I, II and III are distinguished by their metal and cofactor requirements and may vary in subunit composition, residues involved in catalysis, dependence on dioxygen, use of NDP and/or NTP substrates, electron source used as reductant, and number of allosteric sites. Class Ia enzymes are found in eukaryotes, eubacteria, bacteriophages and viruses (see the enzymes from humans, Arabidopsis thaliana and "E. coli). Class Ib enzymes are found in eubacteria (see ribonucleoside-diphosphate reductase 2 from E. coli). A class Ic enzyme has been identified in Chlamydia trachomatis. Class II enzymes have been found mostly in archaea and eubacteria (see the enzyme from Thermotoga maritima), although they were also reported from the eukaryotes Euglena gracilis and Dictyostelium discoideum. Class III (anaerobic, oxygen-sensitive) enzymes have been found in archaea, eubacteria and bacteriophages (see ribonucleoside-triphosphate reductase from E. coli). Reviewed in. About This Enzyme The class Ia ribonucleoside-diphosphate reductase (RDPR) from Arabidopsis thaliana catalyzes the conversion of all four ribonucleoside diphosphates to deoxyribonucleoside diphosphates. The active protein is a heterotetramer with an α2β2 structure. The large subunit is encoded by a single gene (AT2G21790) in the Arabidopsis genome, while the small subunit is encoded by three genes - AT3G23580, TSO2, and RNR2B. The cDNAs encoding both subunits of the Arabidopsis thaliana ribonucleotide reductase were isolated, and the proteins were recombinantly expressed in E. coli. The proteins formed an active holoenzyme and demonstrated ribonucleotide reductase activity [PMID 10542051]. The small subunit provides a dinuclear non-heme iron center and a stable tyrosyl radical while the large subunit provides the substrate-binding site, an activation site, and a specificity site. A mutation in the large subunit (clr8- crinkled leaves 8) causes chloroplast malformation and affects leaf development.
2. ATP + dADP => ADP + dATP (EC 2.7.4.6)
   enzyme: dADP kinase [Arabidopsis thaliana], encoded by AT4G09320; evidence: PMID 15465053. Note: Nucleoside diphosphate kinase (NDPK) is a ubiquitous housekeeping enzyme that catalyzes the transfer of a γ-phosphoryl group from a nucleoside triphosphate (NTP) to a nucleoside diphosphate (NDP) via a transient phosphorylation of a conserved histidine residue. While all of the eukaryotic NDPKs are homohexamers, some of the prokaryotic enzymes are homotetramers. In plants, NDPKs are involved in responses to heat stress, UV-B light signaling, growth, reactive oxygen species signaling, and phytochrome signaling. Arabidopsis thaliana expresses four NDPKs, which have been named NDPK1, NDPK2, NDPK3 and NDPK4. The main difference among the different isoforms involves their regulation. For example. NDPK2 is activated by phytochromes, while NDPK1 is not. The NDPK1, NDPK2 and NDPK3 proteins were purified and crystalized, and the crystal structures were reported.

Genes (2): AT5G40942, AT4G09320

The pathway described above is: adenosine deoxyribonucleotides de novo biosynthesis I

Identifier: PWY-7227
Pathway class: Adenosine Deoxyribonucleotide De Novo Biosynthesis
Part of: superpathway of purine nucleotides de novo biosynthesis I; superpathway of adenosine nucleotides de novo biosynthesis I
Linked pathways: ADP -> adenosine ribonucleotides de novo biosynthesis
Expected taxonomic range: Eukaryota; Archaea; Bacteria

Summary:
Once ADP is formed (see adenosine ribonucleotides de novo biosynthesis) it can be converted to the deoxy form, dADP (dADP), by the enzyme ribonucleoside diphosphate reductase. The enzyme can only accept ribonucleoside diphosphates, and is inacative with the mono- or triphosphate forms. dADP is phosphorylated to the DNA precursor dATP (dATP) by the broad-substrate range nucleoside diphosphate kinase.
